DNA from diverse origins, including mitochondrial, viral, and bacterial DNA, can initiate the activation of cGAS
STING-mediated neuroinflammation: a therapeutic target in neurodegenerative diseases. Haoqin Zhang, et al. Front Aging Neurosci. 2025;17(NA). PMC12493144, F2

DNA from diverse origins, including mitochondrial, viral, and bacterial DNA, can initiate the activation of cGAS. cGAS catalyzes the synthesis of cGAMP, which serves as a secondary messenger to activate STING. The activation of STING leads to the recruitment and activation of TBK1, subsequently phosphorylating IRF3, which dimerizes and translocates to the nucleus, inducing the expression of IFNs and thereby triggering a DNA-driven immune response. Moreover, the STING pathway also facilitates the production of inflammatory cytokines via the NF-κB pathway. The activated STING pathway plays a crucial role in the host's inflammatory response

Candidate Homo sapiens genes, from OCR of the figure and alias matching: TREX1, TBK1, CGAS, IRF3
